4-aminobenzoate N-oxygenase
KEGG ortholog K24705
Symbol: aurF
EC: 1.14.99.68
